ETF
Type: complex
Organism: Homo sapiens
Identifier: SIGNOR-C463
Members: AMP, FAD(3-), ETFA, ETFB

Curated causal relations that act on it:
1. AMP (small molecule) is a component of ETF (complex).
  Evidence (PMID 33450351; Homo sapiens): Human ETF is nuclear encoded by two separate genes, ETFA and ETFB, respectively. After translation, the two subunits are imported to the mitochondrial matrix space and assemble into a heterodimer containing one FAD and one AMP as cofactors.
2. ETFA (Electron transfer flavoprotein subunit alpha, mitochondrial) is a component of ETF (complex).
  Evidence (PMID 33450351; Homo sapiens): Human ETF is nuclear encoded by two separate genes, ETFA and ETFB, respectively. After translation, the two subunits are imported to the mitochondrial matrix space and assemble into a heterodimer containing one FAD and one AMP as cofactors.
3. ETFB (Electron transfer flavoprotein subunit beta) is a component of ETF (complex).
  Evidence (PMID 33450351; Homo sapiens): Human ETF is nuclear encoded by two separate genes, ETFA and ETFB, respectively. After translation, the two subunits are imported to the mitochondrial matrix space and assemble into a heterodimer containing one FAD and one AMP as cofactors.
4. FAD(3-) (chemical) is a component of ETF (complex).
  Evidence (PMID 33450351; Homo sapiens): Human ETF is nuclear encoded by two separate genes, ETFA and ETFB, respectively. After translation, the two subunits are imported to the mitochondrial matrix space and assemble into a heterodimer containing one FAD and one AMP as cofactors.